Pathway: hydrogen sulfide biosynthesis
Organism: Neisseria meningitidis serogroup B (strain ATCC BAA-335 / MC58)

Class: Sulfur metabolism

Sub-pathway: sulfite from sulfate
Member: Adenosine 5'-phosphosulfate reductase, gene cysH1 (NMB1155), UniProt Q9JRT1, EC 1.8.4.10
  [thioredoxin]-disulfide + sulfite + AMP + 2 H(+) = adenosine 5'-phosphosulfate + [thioredoxin]-dithiol [RHEA:21976]
  Cofactors: [4Fe-4S] cluster
  Location: Cytoplasm
  Evidence for the pathway: by sequence model

Sub-pathway: hydrogen sulfide from sulfite (NADPH route)
Step 1 of 1: Sulfite reductase [NADPH] hemoprotein beta-component, gene cysI1 (NMB1151), UniProt Q9JS33, EC 1.8.1.2
  hydrogen sulfide + 3 NADP(+) + 3 H2O = sulfite + 3 NADPH + 4 H(+) [RHEA:13801]
  Cofactors: siroheme, [4Fe-4S] cluster
  Evidence for the pathway: by sequence model
Step 1 of 1: Sulfite reductase [NADPH] flavoprotein alpha-component, gene cysJ1 (NMB1152), UniProt Q9JS45, EC 1.8.1.2
  hydrogen sulfide + 3 NADP(+) + 3 H2O = sulfite + 3 NADPH + 4 H(+) [RHEA:13801]
  Cofactors: FAD, FMN
  Evidence for the pathway: by sequence model
